Organism: Homo sapiens

Regulation collected from pathway and interaction resources:
- STUB1 (E3 ubiquitin-protein ligase CHIP) inhibits [this gene product] [HINT, SIGNOR; PMID 19153604, 20943656, 21625540, 21855799, 23696636, 32401531]
- GSK3B (Glycogen synthase kinase-3 beta) activates [this gene product] [ELM, HINT, Lit-BM-17, PhosphoSite, REACH, RLIMS-P, SIGNOR, Sparser, iPTMnet, phosphoELM; PMID 17434145, 21900206, 28408866, 30283301, 32512887]
- CSNK2A1 (Casein kinase II subunit alpha) activates [this gene product] [PhosphoSite, SIGNOR, iPTMnet; PMID 19542537]
- UBE4B (Ubiquitin conjugation factor E4 B) inhibits [this gene product] [SIGNOR; PMID 14749733]
- Signalling regulators without a cited paper, each activates [this gene product]: BMX [Wang]
- hsa-miR-25-3p targets the mRNA of [this gene product] [ncRDeathDB; PMID 25451224]
- hsa-miR-25-5p targets the mRNA of [this gene product] [ncRDeathDB; PMID 25451224]
- Phosphorylation at Ser236 by CSNK2A1 [PhosphoSite, SIGNOR; PMID 19542537]
- Phosphorylation at Ser256 by GSK3B [KEA, PhosphoSite, REACH, RLIMS-P, SIGNOR, Sparser, phosphoELM; PMID 17434145, 28408866, 32512887]
- Phosphorylation at Ser335 by CSNK2A1 [PhosphoSite]
- Binding partners, no direction known: ARHGAP19 [HPRD, IntAct, SPIKE; PMID 16713569, 32814053]; [this gene product] [BioGRID, HINT, IntAct; PMID 16194547, 22129356, 35741099, 16525503, 16939621, 21780213]; CAPN2 [BioGRID, HINT; PMID 27731380, 28334907]; CASP1 [HPRD, SPIKE; PMID 9535906, 16713569]; EWSR1 [HPRD, IntAct, SPIKE; PMID 16713569, 32814053]; PHAF1 [HPRD, IntAct, Lit-BM-17, SPIKE; PMID 16713569, 32814053, 17145710]; PICK1 [HPRD, SPIKE; PMID 16713569]; PRKN [BioGRID, HINT, Lit-BM-17; PMID 24063750, 20940148, 22081612, 29530980]; PSMD7 [HINT, HPRD, SPIKE; PMID 12944474]; RAD23A [HINT, HPRD, HuRI, IntAct, Lit-BM-17, SPIKE; PMID 10915768, 17935801, 16713569, 32814053, 16712842, 19013454, 22970133]; RAD23B [DOMINO, HINT, HPRD, Lit-BM-17, SPIKE; PMID 16712842, 10915768, 16713569, 19843543]; SUMO1 [BioGRID, HINT; PMID 15952105, 28275011]; TEX11 [HPRD, SPIKE; PMID 16713569]; UBC [BioGRID, HINT, IntAct, Lit-BM-17, SPIKE; PMID 16020535, 16040601, 16118278, 23659897, 25144244, 25988170, 29661116, 12857950, 12938929, 12944474, 14559776, 14602712, 18599482, 19153604, 20622874, 20865150, 20943656, 21118805, 23314748, 23625928, 25231079, 25448680, 25527291, 28190767, 28918024, 29576527]; UBQLN1 [DOMINO, HINT, HPRD, SPIKE; PMID 17082820]; VCP [BioGRID, ELM, HINT, HPRD, IntAct, LMPID, Lit-BM-17, SPIKE; PMID 12944474, 16525503, 14749733, 20414249, 25231079, 27762274, 28939772, 32814053, 16822850, 18199748, 19175675, 19843543, 22970133, 23383273, 27851749, 16713569]

Intercellular roles and location: intracellular

Target: ATXN3
Identifier: P54252
Protein name: Ataxin-3